Caspase-9 (CASP9) with phosphate (Caspase-9, CASP9, UniProt P55211)

Organism: Homo sapiens
Cofactors: Phosphate
EC: 3.4.22.62

Reactions it takes part in:
AKT1_phosphate-phosphate complex + Caspase-9 => Caspase-9 (CASP9) with phosphate

Function:
Involved in the activation cascade of caspases responsible for apoptosis execution. Binding of caspase-9 to Apaf-1 leads to activation of the protease which then cleaves and activates caspase-3. Promotes DNA damage-induced apoptosis in a ABL1/c-Abl-dependent manner. Proteolytically cleaves poly(ADP-ribose) polymerase (PARP).